STARD5
Organism: Homo sapiens
Identifier: Q9NSY2
Protein name: StAR-related lipid transfer protein 5

Regulation collected from pathway and interaction resources:
AR (Androgen receptor) regulates transcription of STARD5 [HTRIdb; PMID 20610535]
XBP1 (X-box-binding protein 1) induces transcription of STARD5 [ExTRI, NTNU.Curated; PMID 23053693]

Intercellular roles and location: intracellular